OptFlux repository model iSR432: transport
Organism: an organism that the file does not name
6 reactions.

- ATP C10H12N5O13P3 [cytosol] + H2O [cytosol] + Spermidine [extraorganism] → ADP C10H12N5O10P2 [cytosol] + H+ [cytosol] + Phosphate [cytosol] + Spermidine [cytosol]. spermidinetransportviaABCsystem (EC 3.6.3.31), no gene assigned.
- H2O [extraorganism] ⇌ H2O [cytosol]. H2Otransportviadiffusion, no gene assigned.
- ATP C10H12N5O13P3 [cytosol] + H2O [cytosol] + Urea CH4N2O [extraorganism] → ADP C10H12N5O10P2 [cytosol] + H+ [cytosol] + Urea CH4N2O [cytosol] + Phosphate [cytosol]. ureatransportviaABCsystem, no gene assigned.
- ATP C10H12N5O13P3 [cytosol] + H2O [cytosol] + Phosphate [extraorganism] → ADP C10H12N5O10P2 [cytosol] + H+ [cytosol] + 2 Phosphate [cytosol]. phosphatetransportviaABCsystem (EC 3.6.3.27), no gene assigned.
- ATP C10H12N5O13P3 [cytosol] + H2O [cytosol] + met-L [extraorganism] → ADP C10H12N5O10P2 [cytosol] + H+ [cytosol] + met-L [cytosol] + Phosphate [cytosol]. L-methioninetransportviaABCsystem, no gene assigned.
- ATP C10H12N5O13P3 [cytosol] + H2O [cytosol] + Putrescine [extraorganism] → ADP C10H12N5O10P2 [cytosol] + H+ [cytosol] + Phosphate [cytosol] + Putrescine [cytosol]. putrescinetransportviaABCsystem (EC 3.6.3.31), no gene assigned.